Complex: TYMP homodimer
Species: Homo sapiens
Database: CORUM
Description: Thymidine phosphorylase is a critical enzyme involved in nucleoside metabolism. In humans, thymidine phosphorylase has been implicated in the regulation of angiogenesis and is notably overexpressed in various solid tumors.
Synonyms: Thymidine phosphorylase homodimer
Functions: angiogenesis; pyrimidine nucleoside metabolic process
Drugs: Using thymidine phosphorylase inhibition assays with human enzyme, it was shown that tipiracil inhibits the activity of the thymidine phosphorylase (PMID: 12519058).
Cell line: in vitro
Purification: x-ray crystallography
Reference: PMID 19555658

Subunits (1):
- TYMP (thymidine phosphorylase): Thymidine phosphorylase; 2 copies
